Acetylcholine accumulation in synapses
Key event 10, AOP-Wiki

Level of organisation: Cellular
Cell type: eukaryotic cell
Component: object acetylcholine (CHEBI:15355), action increased
Upstream events: Acetylcholinesterase (AchE) Inhibition
Downstream events: Increased Cholinergic Signaling; Increased Muscarinic Acetylcholine Receptors; Acetylcholinesterase (AchE) Inhibition
Taxa (evidence): zebra fish (high)
Life stages: All life stages (high)
Sex: Unspecific (high)

Part of:
- Acetylcholinesterase inhibition leading to acute mortality (AOP 16, as key event)
- Acetylcholinesterase Inhibition Leading to Neurodegeneration (AOP 281, as key event)
- Acetylcholinesterase Inhibition leading to Acute Mortality via Impaired Coordination & Movement​ (AOP 312, as key event)
- Organo-Phosphate Chemicals induced inhibition of AChE  leading to impaired cognitive function (AOP 405, as key event)
- Neuron defect induced early behavioral change (AOP 471, as key event)

How it works:
-
Acetylcholine is a neurotransmitter that is stored in nerve endings at cholinergic synapses in the central and peripheral nervous systems (Soreq and Seidman, 2001; Lushington 2006).
-
Acetylcholine can bind multiple types of nicotinic and muscarinic receptors. The downstream consequences of those events are tissue and receptor-specific.
-
Acetylcholine is released into the synaptic cleft when stimulation of the nerve occurs, and then binds to a receptor protein; either muscarinic (metabotropic) or nicotinic (ionotropic). The binding to the receptor results in changes in the flow of ions across the cell, thereby signaling activity (Fukuto 1990; Mileson et al 1998; Soreq and Seidman 2001; Lushington 2006).
-
Inhibition of acetylcholine binding at the serine site via AChE inhibition results in an accumulation of acetylcholine in synapses associated with muscarinic and nicotinic receptors, resulting in unregulated excitation at neuromuscular junctions of skeletal muscle; pre-ganglionic neurotransmitters and post-ganglionic nerve endings of the autonomic nervous system; and neurotransmitters in the brain or central nervous system (CNS).

How it is measured or detected:
-
Several techniques are available to measure acetylcholine levels, including the Hestrin method (Augustinsson 1957, Hestrin 1949, Stone 1955), molecular probes or assays, microdialysis techniques (Zapata, 2009, Russom, 2014) or by liquid chromatography - tandem mass spectrometer LC-MS/MS (Gómez-Canela et al., 2017).
-
Hestrin’s method involves a colorimetric measurement of esterase activity. The rate of hydrolysis of acetylcholine with hydroxylamine to form hydroxamic acid is measured to determine the amount of acetylcholine:
RCOOR’ + H2NOH -> RCONHOH + R’OH
This method is performed at alkaline pH in water and is applicable over a wide range of ester concentrations (Hestrin 1949).
- Hydrolysis of acetylcholine by acetylcholinesterase in the synaptic cleft is fast, so concentration in the extracellular fluid is low (0.1-6 nM). Brain microdialysate studies quantify nanomolar concentrations of acetylcholine in extracellular fluid using chromatographic mass spectrometric techniques (Nirogi 2009). Choice of analytical method should provide detection limits below the lowest concentration expected in the dialysate and requiring the smallest sample volume. High-pressure liquid chromatography coupled to electrochemical detection (HPLC-EC) is based on enzymatic conversion of acetylcholine into choline and acetate by acetylcholinesterase, and subsequent oxidation of choline by choline oxidase to betaine and hydrogen peroxide, which can be oxidized on a platinum electrode. This method permits detection of dialysate acetylcholine concentrations in the 5-10 nM range (Zapata, 2009). Other microdialysis techniques for quantification of acetylcholine are liquid chromatography mass spectrometry (Nirogi 2009) and pyrolysis-gas chromatography (Szilagyi 1968).

Taxonomic applicability:
-
Acetylcholine and cholinergic receptors are found in invertebrate and vertebrate species. Specific examples from the literature documenting acetylcholine accumulation include: Penaeid prawn exposed to sublethal exposure of methylparathion and malathion showed significantly increased ACh levels, in nervous tissue (Reddy 1990).
-
Brain tissue of tadpoles exposed to single sublethal concentrations methyl parathion for 24 h showed an increase in acetylcholine levels (Nayeemunnisa and Yasmeen 1986).
-
Acute (48h) sublethal exposure to methyl parathion resulted in increased AChE levels in brain tissue in fish (Oreochromis mossambicus) (Rao and Rao, 1984). Researchers found a significant increase in acetylcholine at all time points measured (12-48hr) with acetylcholine levels increasing from 33-83% as compared to controls over the same time span.
-
A study of male quail (Coturnix japonica) exposed to lethal concentrations of two OP pesticides (i.e., DDVP or fenitrothion), found significant increases in total and free acetylcholine (Kobayashi et al., 1983).
-
Mice singly injected with propoxur displayed changes in cholinergic parameters in the brain: increased brain ACh content, decreased AChE activity, and high-affinity choline uptake into synaptosomes (Kobayashi 1988).
-
AChE levels and acetylcholine synthesis in rat striatum were compared in controls and animals exposed to 0.3 and 1 times the maximum tolerated dose. Acetylcholine was present in significantly less concentrations than in the adult rats (Karanth, 2003).

References:
-
Augustinsson, K.B. 1957. In: Glick,D.(Ed.); Methods of Biochemical Analysis, Interscience Publishers, Inc., New York, NY.
- Gómez-Canela, C., D. Tornero-Cañadas, E. Prats, B. Piña, R. Tauler and D. Raldúa (2018), "Comprehensive characterization of neurochemicals in three zebrafish chemical models of human acute organophosphorus poisoning using liquid chromatography-tandem mass spectrometry”, Analytical and Bioanalytical Chemistry 410(6): 1735-1748. DOI: 10.1007/s00216-017-0827-3.
-
Fukuto TR. 1990. Mechanism of action of organophosphorus and carbamate insecticides. Environ Health Perspect 87:245-254.
-
Hestrin, S. (1949). The Reaction of Acetylcholine and Other Carboxylic Acid Derivatives with Hydroxylamine, and its Analytical Application. J. Biol. Chem. 180(1): 249-61.
-
Karanth, S., Pope, C. 2003. Age-related effects of chlorpyrifos and parathion on acetylcholine synthesis in rat striatum. Neurotoixol. Teratol. 25(5): 599-606.
-
Kobayashi H, Yuyama A, Kudo M, Matsusaka N. 1983. Effects of organophosphorus compounds, O,O‐dimethyl‐o‐(2,2‐dichlorovinyl)phosphate (DDVP) and O,O‐dimethyl‐o‐(3‐methyl 4‐nitrophenyl)phosphorothioate (fenitrothion), on brain acetylcholine content and acetylcholinesterase activity in Japanese quail. Toxicology 28:219–227.
-
Kobayashi, H., Yuyama, A., Ohkawa, T., and Kajita, T. 1988. Effect of Single or Chronic Injection with a Carbamate, Propoxur, on the Brain Cholinergic System and Behavior of Mice. Jpn.J.Pharmacol. 47[1], 21-27.
-
Lushington GH, Guo J-X, Hurley MM. 2006. Acetylcholinesterase: Molecular modeling with the whole toolkit. Curr Topics Medic Chem 6:57-73.
-
Mileson, BE, Chambers JE, Chen WL, Dettbarn W, Ehrich M, Eldefrawi AT, Gaylor DW, Hamernik K, Hodgson E, Karczmar AG, Padilla S, Pope CN, Richardson RJ, Saunders DR, Sheets LP, Sultatos LG, Wallace KB. 1998. Common mechanism of toxicity: A case study of organophosphorus pesticides. Toxicol Sci 41:8-20.
-
Molecular Probes. (2004). Amplex Red Acetylcholine/Acetylcholinesterase Assay Kit (A12217). Retrieved from: http://tools.thermofisher.com/content/sfs/manuals/mp12217.pdf
-
Nayeemunnisa, Yasmeen N. 1986. On the presence of calmodulin in the brain of control and methyl parathion‐exposed developing tadpoles of frog, Rana cyanophlictis. Curr Sci (Bangalore) 55:546–548.
-
Nirogi, R., Mudigonda, K., Kandikere, V. Ponnamaneni, R. (2010). Quantification of Acetylcholine, an Essential Neurotransmitter, in Brain Microdialysis Samples by Liquid Chromatography Mass Spectrometry. Biomed Chromatogr. 24(1), 39-48.
-
Rao KSP, Rao KVR. 1984. Impact of methyl parathion toxicity and eserine inhibition on acetylcholinesterase activity in tissues of the teleost (Tilapia mossambica)—A correlative study. Toxicol Lett 22:351–356.
-
Reddy MS, Jayaprada P, Rao KVR. 1990. Impact of methyl parathion and malathion on cholinergic and non‐cholinergic enzyme systems of penaeid prawn, Metapenaeus monoceros. Biochem Int 22:769–780.
-
Sogob MA, Vilanova E. 2002. Enzymes involved in the detoxification of organophosphorus, carbamate and pyrethroid insecticides through hydrolysis. Toxicol Lett 128:215-228.
-
Szilagyi, P.I.A., Schmidt, D.E., Green, J.P. (1968). Microanalytical determination of acetylcholine, other choline esters, and choline by pyrolysis-gas chromatography. Analytical Chemistry. 40(13), 2009-2013.
-
Zapata, A., V.I. Chefer, T.S. Shippenberg, and L. Denoroy. 2009. Detection and quantification of neurotransmitters in dialysates. Curr. Protoc. Neurosci. Chapter 7:Unit 7.4.1-30.